Reaction: N-Acetylgalactosamine + DWA-2 = G13043 + H2O
Not balanced or not checked.

The same reaction in each source database:
- KEGG: G13043 + H2O <=> DWA-2 + N-Acetylgalactosamine

Names: hyaluronoglucosaminidase
EC numbers: 3.2.1.35 (hyaluronoglucosaminidase)
Source identifiers: KEGG R07824
MetaNetX MNXR111409
